Ligand: Cxcl11
Organism: Mus musculus
Protein name: C-X-C motif chemokine 11

Receptors in cell-cell communication lists:
1. Cxcr3 (C-X-C chemokine receptor type 3): listed by Baccin 2020, CellChatDB v2, ConnectomeDB2025, NicheNet v1, Skelly 2018, Yuzwa 2016; CXCL signalling; secreted signaling; KEGG: mmu04060; other ligand; curators' verdict: not expressed; PMID 10556837, 12884299, 15761110, 15273303, 9625760
2. Ackr3 (Atypical chemokine receptor 3): listed by Baccin 2020, CellChatDB v2, ConnectomeDB2025, NicheNet v1, Skelly 2018; CXCL signalling; secreted signaling; KEGG: mmu04060; other ligand; curators' verdict: not expressed; PMID 16940167
3. Ccr3 (Probable C-C chemokine receptor type 3): listed by Baccin 2020, NicheNet v1, Skelly 2018, Yuzwa 2016; other ligand; curators' verdict: not expressed; PMID 11110785
4. Dpp4 (Dipeptidyl peptidase 4): listed by Ding 2016, Yuzwa 2016
5. Ackr1 (Atypical chemokine receptor 1): listed by CellChatDB v2; CXCL signalling; secreted signaling; KEGG: mmu04060
6. Adora1 (Adenosine receptor A1): listed by NicheNet v1; predicted
7. Adora3 (Adenosine receptor A3): listed by NicheNet v1; predicted
8. Adra2a (Alpha-2A adrenergic receptor): listed by NicheNet v1; predicted
9. Adra2b (Alpha-2B adrenergic receptor): listed by NicheNet v1; predicted
10. Adra2c (Alpha-2C adrenergic receptor): listed by NicheNet v1; predicted
11. Agtr2 (Type-2 angiotensin II receptor): listed by NicheNet v1; predicted
12. Aplnr (Apelin receptor): listed by NicheNet v1; predicted
13. Bdkrb1 (B1 bradykinin receptor): listed by NicheNet v1; predicted
14. Bdkrb2 (B2 bradykinin receptor): listed by NicheNet v1; predicted
15. C3ar1 (C3a anaphylatoxin chemotactic receptor): listed by NicheNet v1; predicted
16. C5ar1 (C5a anaphylatoxin chemotactic receptor 1): listed by NicheNet v1; predicted
17. Casr (Extracellular calcium-sensing receptor): listed by NicheNet v1; predicted
18. Ccr1 (C-C chemokine receptor type 1): listed by NicheNet v1; predicted
19. Ccr10 (C-C chemokine receptor type 10): listed by NicheNet v1; predicted
20. Ccr2 (C-C chemokine receptor type 2): listed by NicheNet v1; predicted
21. Ccr4 (C-C chemokine receptor type 4): listed by NicheNet v1; predicted
22. Ccr5 (C-C chemokine receptor type 5): listed by NicheNet v1; predicted
23. Ccr6 (C-C chemokine receptor type 6): listed by NicheNet v1; predicted
24. Ccr7 (C-C chemokine receptor type 7): listed by NicheNet v1; predicted
25. Ccr8 (C-C chemokine receptor type 8): listed by NicheNet v1; predicted
26. Ccr9 (C-C chemokine receptor type 9): listed by NicheNet v1; predicted
27. Chrm2 (Muscarinic acetylcholine receptor M2): listed by NicheNet v1; predicted
28. Chrm4 (Muscarinic acetylcholine receptor M4): listed by NicheNet v1; predicted
29. Cnr1 (Cannabinoid receptor 1): listed by NicheNet v1; predicted
30. Cnr2 (Cannabinoid receptor 2): listed by NicheNet v1; predicted
31. Cxcr1 (C-X-C chemokine receptor type 1): listed by NicheNet v1; predicted
32. Cxcr2 (C-X-C chemokine receptor type 2): listed by NicheNet v1; predicted
33. Cxcr4 (C-X-C chemokine receptor type 4): listed by NicheNet v1; predicted
34. Cxcr5 (C-X-C chemokine receptor type 5): listed by NicheNet v1; predicted
35. Cxcr6 (C-X-C chemokine receptor type 6): listed by NicheNet v1; predicted
36. Dpp8 (Dipeptidyl peptidase 8): listed by Ding 2016
37. Drd2 (Dopamine receptor D2): listed by NicheNet v1; predicted
38. Drd3 (Dopamine receptor D3): listed by NicheNet v1; predicted
39. Drd4 (Dopamine receptor D4): listed by NicheNet v1; predicted
40. Fpr1 (N-formyl peptide receptor 1): listed by NicheNet v1; predicted
41. Fpr2 (Formyl peptide receptor 2): listed by NicheNet v1; predicted
42. Gabbr1 (Gamma-aminobutyric acid type B receptor subunit 1): listed by NicheNet v1; predicted
43. Gabbr2 (Gamma-aminobutyric acid type B receptor subunit 2): listed by NicheNet v1; predicted
44. Galr1 (Galanin receptor type 1): listed by NicheNet v1; predicted
45. Galr2 (Galanin receptor type 2): listed by NicheNet v1; predicted
46. Galr3 (Galanin receptor type 3): listed by NicheNet v1; predicted
47. Gper1 (G protein-coupled estrogen receptor 1): listed by NicheNet v1; predicted
48. Gpr17 (Uracil nucleotide/cysteinyl leukotriene receptor): listed by NicheNet v1; predicted
49. Gpr18 (N-arachidonyl glycine receptor): listed by NicheNet v1; predicted
50. Gpr55 (G protein-coupled receptor 55): listed by NicheNet v1; predicted
51. Grm2 (Metabotropic glutamate receptor 2): listed by NicheNet v1; predicted
52. Grm3 (Metabotropic glutamate receptor 3): listed by NicheNet v1; predicted
53. Grm4 (Metabotropic glutamate receptor 4): listed by NicheNet v1; predicted
54. Grm6 (Metabotropic glutamate receptor 6): listed by NicheNet v1; predicted
55. Grm7 (Metabotropic glutamate receptor 7): listed by NicheNet v1; predicted
56. Grm8 (Metabotropic glutamate receptor 8): listed by NicheNet v1; predicted
57. Hcar1 (Hydroxycarboxylic acid receptor 1): listed by NicheNet v1; predicted
58. Hcar2 (Hydroxycarboxylic acid receptor 2): listed by NicheNet v1; predicted
59. Hrh3 (Histamine H3 receptor): listed by NicheNet v1; predicted
60. Hrh4 (Histamine H4 receptor): listed by NicheNet v1; predicted
61. Htr1a (5-hydroxytryptamine receptor 1A): listed by NicheNet v1; predicted
62. Htr1b (5-hydroxytryptamine receptor 1B): listed by NicheNet v1; predicted
63. Htr1d (5-hydroxytryptamine receptor 1D): listed by NicheNet v1; predicted
64. Htr1f (5-hydroxytryptamine receptor 1F): listed by NicheNet v1; predicted
65. Htr5a (5-hydroxytryptamine receptor 5A): listed by NicheNet v1; predicted
66. Lpar1 (Lysophosphatidic acid receptor 1): listed by NicheNet v1; predicted
67. Lpar2 (Lysophosphatidic acid receptor 2): listed by NicheNet v1; predicted
68. Lpar3 (Lysophosphatidic acid receptor 3): listed by NicheNet v1; predicted
69. Lpar5 (Lysophosphatidic acid receptor 5): listed by NicheNet v1; predicted
70. Mchr1 (Melanin-concentrating hormone receptor 1): listed by NicheNet v1; predicted
71. Mtnr1a (Melatonin receptor type 1A): listed by NicheNet v1; predicted
72. Mtnr1b (Melatonin receptor type 1B): listed by NicheNet v1; predicted
73. Nmur1 (Neuromedin-U receptor 1): listed by NicheNet v1; predicted
74. Nmur2 (Neuromedin-U receptor 2): listed by NicheNet v1; predicted
75. Npbwr1 (Neuropeptides B/W receptor type 1): listed by NicheNet v1; predicted
76. Npy1r (Neuropeptide Y receptor type 1): listed by NicheNet v1; predicted
77. Npy2r (Neuropeptide Y receptor type 2): listed by NicheNet v1; predicted
78. Npy4r (Neuropeptide Y receptor type 4): listed by NicheNet v1; predicted
79. Npy5r (Neuropeptide Y receptor type 5): listed by NicheNet v1; predicted
80. Oprd1 (Delta-type opioid receptor): listed by NicheNet v1; predicted
81. Oprk1 (Kappa-type opioid receptor): listed by NicheNet v1; predicted
82. Oprl1 (Nociceptin receptor): listed by NicheNet v1; predicted
83. Oprm1 (Mu-type opioid receptor): listed by NicheNet v1; predicted
84. Oxgr1 (2-oxoglutarate receptor 1): listed by NicheNet v1; predicted
85. P2ry12 (P2Y purinoceptor 12): listed by NicheNet v1; predicted
86. P2ry13 (P2Y purinoceptor 13): listed by NicheNet v1; predicted
87. P2ry14 (P2Y purinoceptor 14): listed by NicheNet v1; predicted
88. P2ry4 (P2Y purinoceptor 4): listed by NicheNet v1; predicted
89. Ptgdr2 (Prostaglandin D2 receptor 2): listed by NicheNet v1; predicted
90. Ptger3 (Prostaglandin E2 receptor EP3 subtype): listed by NicheNet v1; predicted
91. Rxfp3 (Relaxin-3 receptor 1): listed by NicheNet v1; predicted
92. Rxfp4 (Relaxin-3 receptor 2): listed by NicheNet v1; predicted
93. S1pr1 (Sphingosine 1-phosphate receptor 1): listed by NicheNet v1; predicted
94. S1pr2 (Sphingosine 1-phosphate receptor 2): listed by NicheNet v1; predicted
95. S1pr3 (Sphingosine 1-phosphate receptor 3): listed by NicheNet v1; predicted
96. S1pr4 (Sphingosine 1-phosphate receptor 4): listed by NicheNet v1; predicted
97. S1pr5 (Sphingosine 1-phosphate receptor 5): listed by NicheNet v1; predicted
98. Sstr1 (Somatostatin receptor type 1): listed by NicheNet v1; predicted
99. Sstr2 (Somatostatin receptor type 2): listed by NicheNet v1; predicted
100. Sstr3 (Somatostatin receptor type 3): listed by NicheNet v1; predicted
101. Sstr4 (Somatostatin receptor type 4): listed by NicheNet v1; predicted
102. Sstr5 (Somatostatin receptor type 5): listed by NicheNet v1; predicted
103. Sucnr1 (Succinate receptor 1): listed by NicheNet v1; predicted
104. Tas2r108: listed by NicheNet v1; predicted
105. Tas2r114 (Taste receptor type 2 member 114): listed by NicheNet v1; predicted
106. Tas2r118: listed by NicheNet v1; predicted
107. Tas2r119 (Taste receptor type 2 member 119): listed by NicheNet v1; predicted
108. Tas2r120 (Taste receptor type 2 member 120): listed by NicheNet v1; predicted
109. Tas2r121: listed by NicheNet v1; predicted
110. Tas2r126: listed by NicheNet v1; predicted
111. Tas2r130: listed by NicheNet v1; predicted
112. Tas2r135 (Taste receptor type 2 member 135): listed by NicheNet v1; predicted
113. Tas2r136 (Taste receptor type 2 member 136): listed by NicheNet v1; predicted
114. Tas2r137: listed by NicheNet v1; predicted
115. Tas2r138: listed by NicheNet v1; predicted
116. Tas2r139: listed by NicheNet v1; predicted
117. Tas2r140 (Taste receptor type 2 member 140): listed by NicheNet v1; predicted
118. Tas2r144: listed by NicheNet v1; predicted